Data on one enzyme class from the literature (BRENDA) (part 11 of 15)
Reaction: beta-D-glucopyranosyl-(1-3)-beta-D-glucopyranosyl-(1-3)-beta-D-glucopyranosyl-(1-4)-beta-D-glucopyranosyl-(1-3)-beta-D-glucopyranose + 4 H2O = 5 beta-D-glucopyranose

pH range:
- 2-10 (activity range); Bacillus pumilus [Goldenkova-Pavlova 2018]
- 2-11 (pH 2.0: about 40% of maximal activity, pH 11.0: about 50% of maximal activity); Paenibacillus polymyxa [Yuan 2020]
- 2-8; Trichoderma koningii [Wang 2007]
- 3-10 (activity range); Fibrobacter succinogenes [Goldenkova-Pavlova 2018]
- 3-10 (activity range, wild-type and mutant enzymes, profile overview); Paecilomyces sp. 'thermophila' [Jia 2012]
- 3-11 (over 50% of maximal activity within this range, profile overview); Bacillus sp. (in: Bacteria) [Kim 2013]
- 3-5.5 (79% and 73% of the maximum activity, respectively, at pH 3.5 and pH 4.5); Laetiporus sulphureus [Hong 2009]
- 3-6 (activity range); Paenibacillus polymyxa [Goldenkova-Pavlova 2018]
- 3-6 (pH 3.0: about 50% of maximal activity, pH 6.0: about 40% of maximal activity); Oryza sativa [Akiyama 1998]
- 3-6.5 (activity range, over 50% of maximal activity at pH 4.0-5.5, profile overview); Aspergillus fumigatus [Bernardi 2018]
- 3-6.5 (activity range, profile overview); Aspergillus niger [Elgharbi 2013]
- 3-8 (over 60% of maximal activity within this range); uncultured Paecilomyces [Ali 2019]
- 3-9 (more than 50% of maximum activity); Bacillus pumilus [Elgharbi 2017]
- 3.5-10 (recombinant His-tagged enzyme, activity range, profile, overview); Paenibacillus sp. [Cheng 2014b]
- 3.5-7.5 (activity range, profile overview); Rhizomucor miehei [Tang 2012]
- 3.5-9 (activity range); Paenibacillus barengoltzii [Goldenkova-Pavlova 2018]
- 4-10 (isozyme EG1, more than 80% of maximal activity within pH range pH 4.0-7.0, 50% at pH 10.0. Isozyme Eg2 shows over 70% of maximal activity at pH 4.0-10.0); Bacillus licheniformis [Chaari 2012]
- 4-11 (activity range); Acetivibrio thermocellus [Goldenkova-Pavlova 2018]
- 4-11 (activity range, recombinant enzyme, profile overview); Acetivibrio thermocellus [Luo 2014]
- 4-11 (pH profile overview); Malbranchea cinnamomea [Yang 2014]
- 4-8 (activity range); Bacillus velezensis [Goldenkova-Pavlova 2018]
- 4-8 (activity range, no activity below or above); uncultured microorganism [Kim 2014]
- 4-8 (more than 50% activity between pH 4.0 and 8.0); Paenibacillus barengoltzii [Zhang 2017]
- 4-8 (over 50% of maximal activity within this range, profile overview); Thermoascus aurantiacus [Yan 2018]
- 4-9 (activity range); Bacillus sp. SJ-10 [Goldenkova-Pavlova 2018]
- 4.5-8 (activity range); Bacillus tequilensis [Goldenkova-Pavlova 2018]
- 4.5-8 (activity range, over 80% activity within the range of pH 5.0-7.5, recombinant enzyme); Bacillus tequilensis [Wang 2014]
- 4.5-8 (activity range, wild-type and optimally-modified enzymes, overview); Bacillus amyloliquefaciens [Niu 2014]
- 5-10; Fibrobacter succinogenes [Cheng 2002]
- 5-12 (50% of maximal activity within this range); Acetivibrio thermocellus [Zhang 2014]
- 5-12.5 (half-maximal activity at pH 5.0 and at pH 12.5); Acetivibrio thermocellus [Schimming 1991]
- 5-7 (activity range); Bacillus licheniformis [Goldenkova-Pavlova 2018]
- 5-8 (activity range); Bacillus amyloliquefaciens [Goldenkova-Pavlova 2018]
- 5.2-8 (50% of maximal activity at pH 5.2 and pH 8.0); Bacillus subtilis [McCleary 1988]
- 5.4-7 (about 80% of maximal activity at pH 5.4 and at pH 7.0); Orpinomyces sp. [Chen 1997]
- 5.5-6 (mutant enzyme E107H); Paenibacillus macerans [Hahn 1995a]
- 5.5-7 (more than 80% of maximal activity at pH 5.5 and pH 7.0); Bacillus amyloliquefaciens [Olsen 1991]
- 5.5-8 (more than 75% activity between pH 5.5 and 8.0); Bacillus tequilensis [Niu 2016b]
- 5.9-6.5 (more than 80% of maximal activity at pH 5.9 and pH 6.5); Bacillus subtilis [Olsen 1991]
- 5.9-8.5 (more than 80% of maximal activity at pH 5.9 and pH 8.5); Paenibacillus macerans [Olsen 1991]
- 6-10; Fibrobacter succinogenes [Wen 2005]
- 6-10 (activity range); Bacillus velezensis [Goldenkova-Pavlova 2018]
- 6-11 (pH 6.0: about 55% of maximal activity, pH 11.0: about 45% of maximal activity); Brevibacillus brevis [Louw 1993]
- 6-12 (activity range); Bacillus sp. N137 [Goldenkova-Pavlova 2018]
- 6-7 (wild-type enzyme and mutant enzymes W101F, W101Y, E103D, D105N and E107D); Paenibacillus macerans [Hahn 1995a]
- 6-8 (maximal activity at pH 6.0, 95% activity at pH 7.0, and 66% activity at pH 8.0); uncultured bacterium [Schroeder 2018]
- 6-9 (with 50% of the activity remaining at pH 9); Bacillus subtilis [Apiraksakorn 2008]
- 8-10 (activity range); Brevibacillus brevis [Goldenkova-Pavlova 2018]

Temperature optimum:
- 100 °C; Trichoderma koningii [Wang 2007]
- 30 °C; Saccharophagus degradans [Lafond 2016]
- 30 °C (assay at); uncultured bacterium [Schroeder 2018]
- 35 °C; Bacillus velezensis [Goldenkova-Pavlova 2018]
- 37-40 °C (assay at); Zobellia galactanivorans [Labourel 2014]
- 40 °C; Paenibacillus sp. X4, Bacillus licheniformis, Bacillus subtilis [Baek 2017, Goldenkova-Pavlova 2018]
- 40 °C (mutants R137M and R137Q); Fibrobacter succinogenes [Chen 2010]
- 40 °C (recombinant enzyme); Bacillus licheniformis, Bacillus tequilensis [Teng 2006, Wang 2014]
- 40 °C (wild-type and mutants T113S, N157D); Bacillus subtilis [Pei 2015]
- 40-55 °C; Paenibacillus polymyxa [Goldenkova-Pavlova 2018]
- 45 °C; Paenibacillus polymyxa, Orpinomyces sp., Neocallimastix patriciarum, Orpinomyces sp. PC-2 [Borriss 1981b, Chen 1997, Hung 2012, Chaari 2019]
- 45 °C (assay at); Fibrobacter succinogenes [Liu 2012]
- 45 °C (mutants E11L, F40I, Y42L, E47I, L62G, and N139A); Fibrobacter succinogenes [Chen 2010]
- 45 °C (recombinant enzyme); Bacillus licheniformis [Teng 2007]
- 45 °C (wild-type); Bacillus tequilensis [Niu 2017, Niu 2016b]
- 45-60 °C; Bacillus tequilensis [Goldenkova-Pavlova 2018]
- 50 °C; Paenibacillus polymyxa, Thermomonospora sp., uncultured microorganism, Neocallimastix patriciarum, Bacillus sp. (in: Bacteria), Paenibacillus sp., Bacillus amyloliquefaciens, Bacillus sp. SJ-10, Bacillus subtilis, Fibrobacter succinogenes [Cho 2006, Anish 2007, Chang 2011, Hung 2012, Kim 2013, Na 2015, Kim 2014, Goldenkova-Pavlova 2018, Yuan 2020]
- 50 °C (assay at); Fibrobacter succinogenes [Huang 2012]
- 50 °C (lichenin or oat beta-D-glucan as substrate); Fibrobacter succinogenes [Erfle 1988]
- 50 °C (mutant M44V/N53H); Bacillus subtilis [Pei 2015]
- 50 °C (pH 6.0); Fibrobacter succinogenes [Wen 2005]
- 50 °C (recombinant mutant chimeric laccase/beta-1,3-1,4-glucanase enzyme, substrate lichenan); Bacillus subtilis [Furtado 2013]
- 50 °C (wild-type, mutants K64A and K64M); Fibrobacter succinogenes [Chen 2010]
- 50-55 °C; Bacillus pumilus, Niallia circulans, Brevibacillus laterosporus [Borriss 1981b]
- 50-60 °C; Bacillus pumilus, Rhizopus microsporus, Penicillium sp. 'occitanis', Rhizopus microsporus var. microsporus [Suzuki 1976, Celestino 2006, Chaari 2014, Chaari 2019]
- 55 °C; Bacillus subtilis, Bacillus amyloliquefaciens, Paenibacillus sp., Malbranchea cinnamomea, Paenibacillus barengoltzii, Bacillus pumilus, Bacillus velezensis, Paenibacillus barcinonensis, Aspergillus fumigatus [Borriss 1981b, Olsen 1991, Niu 2014, Cheng 2014b, Yang 2014, Zhang 2017, Elgharbi 2017, Niu 2016a, Goldenkova-Pavlova 2018, Chaari 2019, Bernardi 2018]
- 55 °C (mutants N44L and N44Q); Fibrobacter succinogenes [Chen 2010]
- 60 °C; Bacillus subtilis, Paenibacillus macerans, Bispora sp., Aspergillus niger, Rhizomucor miehei, Acetivibrio thermocellus, Bacillus licheniformis, Bacillus tequilensis [McCleary 1988, Borriss 1981b, Apiraksakorn 2008, Luo 2010, Jung 2010, Masilamani 2013, Elgharbi 2013, Tang 2012, Fernandes 2016, Gao 2016, Niu 2016b, Goldenkova-Pavlova 2018, Chaari 2019]
- 60 °C (isozyme EG2); Bacillus licheniformis [Chaari 2012]
- 60 °C (recombinant enzyme); uncultured Paecilomyces [Ali 2019]
- 65 °C; Paenibacillus macerans, Bacillus altitudinis, Niallia circulans [Olsen 1991, Goldenkova-Pavlova 2018]
- 65 °C (both wild-type and mutant K142N/Q203L/N214D); Bacillus altitudinis [Mao 2016b]
- 65 °C (mutant E46P/S43E/H205P/S40E); Bacillus tequilensis [Niu 2016b]
- 65 °C (native and recombinant enzyme); Bacillus altitudinis [Mao 2013]
- 65-70 °C; Brevibacillus brevis, Bacillus sp. N137 [Louw 1993, Goldenkova-Pavlova 2018]
- 70 °C; Bacillus subtilis, Paecilomyces sp. (in: Eurotiomycetes), Paecilomyces sp. 'thermophila', Thermotoga maritima, Acetivibrio thermocellus, Bacillus amyloliquefaciens [Fu 2008, Yang 2008, Hua 2010, Jia 2012, Khan 2007, Goldenkova-Pavlova 2018, Chaari 2019]
- 70 °C (assay at); Acetivibrio thermocellus [Tyurin 2015]
- 70 °C (isozyme EG1); Bacillus licheniformis [Chaari 2012]
- 70 °C (mutant K20S/N31C/S40E/S43E/E46P/P102C/K117S/N125C/K165S/T187C/H205P); Bacillus tequilensis [Niu 2017]
- 70 °C (recombinant enzyme); Acetivibrio thermocellus [Luo 2014]
- 75 °C; Laetiporus sulphureus, Thermoascus aurantiacus, Laetiporus sulphureus var. miniatus [Hong 2009, Yan 2018, Chaari 2019]
- 80 °C; Acetivibrio thermocellus, Rasamsonia emersonii [Schimming 1991, Zhang 2014, Goldenkova-Pavlova 2018, Chaari 2019]
- 85 °C; Rhodothermus marinus [Goldenkova-Pavlova 2018]

Temperature range:
- -8-60 °C; Secale cereale [Yaish 2006]
- 10-90 °C (over 50% of maximal activity within this range, profile overview. The enzyme shows 75, 88, 90 and 80% activity at 20, 40, 60 and 80°C, respectively); Bacillus sp. (in: Bacteria) [Kim 2013]
- 20-70 °C (30 min with about 50% of activity remaining at 50°C); Bacillus subtilis [Apiraksakorn 2008]
- 20-70 °C (activity range, profile overview); uncultured microorganism [Kim 2014]
- 20-70 °C (the remaining activity decreased to 20% at 20-40°C and is completely destroyed at 50-70°C); Bacillus subtilis [Apiraksakorn 2008]
- 20-80 °C (20°C: about 50% of maximal activity, 80°C: about 40% of maximal activity); Paenibacillus polymyxa [Yuan 2020]
- 25-55 °C (activity range); Bacillus velezensis [Goldenkova-Pavlova 2018]
- 30-100 °C; Trichoderma koningii [Wang 2007]
- 30-55 °C; Fibrobacter succinogenes [Wen 2005]
- 30-60 °C (30°C, about 30% of maximal activity with oat beta-D-glucan, about 45% of maximal activity with lichenin, 60°C: about 20% of maximal activity with lichenin and oat beta-D-glucan as substrate); Fibrobacter succinogenes [Erfle 1988]
- 30-70 °C (activity range); Bacillus sp. SJ-10 [Goldenkova-Pavlova 2018]
- 30-70 °C (recombinant His-tagged enzyme, activity range, profile, overview); Paenibacillus sp. [Cheng 2014b]
- 30-80 °C (40% of maximal activity at 30°C, 80% at 45°C and 60°C, about 35% at 70°C, and 20% at 80°C, profile overview); Aspergillus fumigatus [Bernardi 2018]
- 30-80 °C (activity range); Bacillus pumilus [Goldenkova-Pavlova 2018]
- 30-80 °C (temperature profile overview); Malbranchea cinnamomea [Yang 2014]
- 30-85 °C (over 80% of maximal activity within this range); uncultured Paecilomyces [Ali 2019]
- 35-55 °C (wild-type, more than 80% of maximum activity); Bacillus tequilensis [Niu 2017]
- 35-65 °C (activity range, wild-type and optimally-modified enzymes, overview); Bacillus amyloliquefaciens [Niu 2014]
- 35-70 °C (mutant K20S/N31C/S40E/S43E/E46P/P102C/K117S/N125C/K165S/T187C/H205P, more than 80% of maximum activity); Bacillus tequilensis [Niu 2017]
- 37-65 °C (more than 80% of maximal activity at 37°C and at 65°C); Bacillus subtilis, Bacillus amyloliquefaciens [Olsen 1991]
- 40-55 °C (about 60% of maximal activity at 40°C and at 55°C); Paenibacillus polymyxa [Borriss 1981b]
- 40-60 °C (40°C: about 60% of maximal activity, 60°C: about 20% of maximal activity); Bacillus amyloliquefaciens [Borriss 1981b]
- 40-60 °C (about 50% activity at 40°C, about 65% activity at 45°C, about 80% activity at 50°C, 100% activity at 55°C, about 75% activity at 60°C, about 15% activity at 65°C); Paenibacillus barengoltzii [Zhang 2017]
- 40-65 °C (40°C: about 60% of maximal activity, 65°C: about 50% of maximal activity); Bacillus pumilus [Borriss 1981b]
- 40-65 °C (40°C: about 80% of maximal activity, 65°C: about 60% of maximal activity); Brevibacillus laterosporus [Borriss 1981b]
- 40-65 °C (about 40% of maximal activity at 40°C and at 65°C); Bacillus subtilis [Borriss 1981b]
- 40-65 °C (activity range, profile overview); Rhizomucor miehei [Tang 2012]
- 40-65 °C (high activity within this range, recombinant enzyme); Bacillus tequilensis [Wang 2014]
- 40-65 °C (more than 80% of maximum activity); Bacillus pumilus [Elgharbi 2017]
- 40-70 °C (activity range); Bacillus licheniformis [Goldenkova-Pavlova 2018]
- 40-80 °C (40°C: about 40% of maximal activity, 80°C: about 30% of maximal activity); Brevibacillus brevis [Louw 1993]
- 40-80 °C (activity profile, overview); Bacillus altitudinis [Mao 2013]
- 40-80 °C (activity range); Acetivibrio thermocellus [Goldenkova-Pavlova 2018]
- 40-80 °C (activity range, profile overview); Aspergillus niger [Elgharbi 2013]
- 40-80 °C (activity range, recombinant enzyme); Acetivibrio thermocellus [Luo 2014]
- 40-90 °C (activity range, wild-type and mutant enzymes, profile overview); Paecilomyces sp. 'thermophila' [Jia 2012]
- 45-65 °C (45°C: about 80% of maximal activity, 65°C: about 90% of maximal activity); Niallia circulans [Borriss 1981b]
- 45-70 °C (activity range); Bacillus velezensis [Goldenkova-Pavlova 2018]
- 45-85 °C (over 50% of maximal activity within this range, profile overview); Thermoascus aurantiacus [Yan 2018]
- 45-90 °C (at temperatures of 60°C and 85°C, the enzyme activity is 85% and 80% of maximal activity, respectively); Laetiporus sulphureus [Hong 2009]
- 5-40 °C (the enzyme shows 88% and 77% of maximal activity at 20°C and 40°C, and 63% and 38% of maximal activity at 10°C and at 5°C); uncultured bacterium [Schroeder 2018]
- 55-75 °C (more than 80% of maximal activity at 55°C and at 75°C); Paenibacillus macerans [Olsen 1991]
- 55-90 °C (55°C: about 50% of maximal activity, 90°C: about 30% of maximal activity); Acetivibrio thermocellus [Schimming 1991]
- 60-80 °C; Paecilomyces sp. (in: Eurotiomycetes) [Yang 2008]
- 70 °C (60% of maximum activity); Bacillus velezensis [Niu 2016a]

pI:
- 3.5 (isoelectric focusing); Bacillus subtilis [Apiraksakorn 2008]
- 3.6 (isoelectricfocusing); Bacillus subtilis [Apiraksakorn 2008]
- 3.9 (sequence calculation); Rhizomucor miehei [Tang 2012]
- 4.2 (isoelectric focusing); Paecilomyces sp. (in: Eurotiomycetes) [Yang 2008]
- 4.27 (isoelectric focusing); Thermomonospora sp. [Anish 2007]
- 6.76 (sequence calculation); Bacillus tequilensis [Wang 2014]
- 7.6 (calculated); Paenibacillus sp. [Na 2015]

pH stability:
- 1-2 (purified enzyme, 37°C, 30 min, inactivation); Malbranchea cinnamomea [Yang 2014]
- 1-8 (37°C, 1 h, more than 85% of maximum activity); Bispora sp. [Luo 2010]
- 11 (purified enzyme, 37°C, 30 min, loss of 50% activity); Malbranchea cinnamomea [Yang 2014]
- 2 (1 h, wild-type 5% residual activity, mutant T113S 40% residual activity, mutant M44V/N53H 50% residual activity, mutant M44V/N53H 80% residual activity); Bacillus subtilis [Pei 2015]
- 2.5-9 (4°C or 20°C, stable for 20 h); Bacillus subtilis [McCleary 1988]
- 3 (retains approximately 80% of original activity after treatment at pH 3.0 for 12 h); Bacillus licheniformis [Teng 2007]
- 3-10 (purified enzyme, 37°C, 1 h, completely stable); Aspergillus niger [Elgharbi 2013]
- 3-10 (stable at); Aspergillus niger [Chaari 2019]
- 3-11 (purified recombinant His-tagged enzyme, 50°C, 30 min, completely stable); Bacillus sp. (in: Bacteria) [Kim 2013]
- 3-8 (completely stable up to pH 6.0, 40% activity remaining at pH 7.0, inactivation at pH 8.0); Aspergillus fumigatus [Bernardi 2018]
- 3.4-9.8 (4°C, stable for at least 24 h); Orpinomyces sp. [Chen 1997]
- 3.5-12 (the enzyme is acid-, alkali- and salt-tolerant, the purified recombinant His-tagged enzyme retains more than 80% activity after incubation for 4 h); Paenibacillus sp. [Cheng 2014b]
- 3.5-7 (hybrid beta-glucanase enzyme H1 which contains the 107 amino-terminal residues of mature Bacillus amyloliquefaciens beta-glucanase, stable); Bacillus amyloliquefaciens, Paenibacillus macerans [Borriss 1989]
- 3.5-8 (purified recombinant enzyme, 30 min, over 80% activity remaining); uncultured Paecilomyces [Ali 2019]
- 3.5-8.5 (the enzyme remains stable between pH 3.5 and 8.5 after 30 min incubation); Paenibacillus barengoltzii [Zhang 2017]
- 3.5-9; Paenibacillus barengoltzii [Zhang 2017]
- 3.5-9 (stable at); Paenibacillus barengoltzii [Goldenkova-Pavlova 2018]
- 3.6-10.6; Aspergillus niger [Chen 2006]
- 4 (optimum condition for the beta-glucanase stability); Trichoderma koningii [Wang 2007]
- 4 7 increase in stability from pH 4 to pH 7; Triticum aestivum [Walti 2002]
- 4-10; Paecilomyces sp. (in: Eurotiomycetes) [Yang 2008]
- 4-10 (purified enzyme, stable at); Malbranchea cinnamomea [Yang 2014]
- 4-10 (purified isozymes EG1 and EG2, retaining over 90% activity after 48 h, after 72 h isozyme EG1 loses 30% and isozyme EG2 15% activity); Bacillus licheniformis [Chaari 2012]
- 4-10 (stable at); Malbranchea cinnamomea, Paecilomyces sp. 'thermophila' [Chaari 2019]
- 4-5 (25°C, 72-96 h, stable); Hordeum vulgare [Yamashita 1985]
- 4-6 (the recombinant enzyme is stable between pH 4.0 and 6.0, having 85% of the original activity); Bacillus licheniformis [Teng 2007]
- 4-8; Thermomonospora sp. [Anish 2007]
- 4-9 (80% activity remaining); Bacillus sp. SJ-10 [Goldenkova-Pavlova 2018]
- 4-9 (purified native enzyme TaGlu34 exhibits excellent stability at pH 4.0-9.0, retaining more than 80% of its maximal activity); Thermoascus aurantiacus [Yan 2018]
- 4.1 (65°C, 1 h, 95% loss of activity); Bacillus amyloliquefaciens [Olsen 1991]
- 4.1 (65°C, 1 h, complete inactivation); Paenibacillus macerans [Olsen 1991]
- 4.1 (65°C, 1 h, hybrid enzymes containing 16, 36, 78, or 152 amino acid N-terminal sequence derived from Bacillus amyloliquefaciens 1,3-1,4-beta-D-glucan glucanohydrolase followed by a C-terminal segment derived from Bacillus macerans 1,3-1,4-beta-D-glucan glucanohydrolase, 85%-95% of the initial activity is retained); Bacillus amyloliquefaciens, Paenibacillus macerans [Olsen 1991]
- 4.8-6 (stable); Bacillus amyloliquefaciens [Borriss 1989]
- 4.8-6.4 (stable); Paenibacillus macerans [Borriss 1989]
- 5-10; Bacillus velezensis [Niu 2016a]
- 5-6 (60°C, 10 min, stable); Bacillus sp. (in: Bacteria) [Borriss 1981a]
- 5-7 (10 min, stable); Bacillus pumilus [Suzuki 1976]
- 5-7.5 (purified native enzyme, retains 90% of its activity at 60°C for 30 min); Rhizomucor miehei [Tang 2012]
- 5.5-7.5 (the enzyme retains about 60% activity at pH 5.5 and 90% at pH 7.5 after 10 min of incubation); Bacillus tequilensis [Niu 2016b]
- 5.6-6 (hybrid enzyme H2 which consists of the 105 amino-terminal residues from the Bacillus macerans enzyme and the carboxyl-terminal 107 amino acids from Bacillus amyloliquefaciens, stable); Bacillus amyloliquefaciens, Paenibacillus macerans [Borriss 1989]
- 6 (no enzyme activity is detected at pH higher than 6); Rhizopus microsporus [Celestino 2006]
- 6-10 (stable at); Penicillium sp. 'occitanis' [Chaari 2019]
- 6-9 (4 h, more than 90% of maximum activtiy); Bacillus altitudinis [Mao 2016b]
- 6-9 (stable within); Bacillus subtilis [Jung 2010]
- 6-9 (with 50% of the activity remaining at pH 9); Bacillus subtilis [Apiraksakorn 2008]
- 6.5-8 (4°C, 24 h, over 60% of the activity is retained); Paenibacillus polymyxa [Yuan 2020]
- 8 (retains approximately 80% of original activity after treatment at pH 8.0 for 12 h); Bacillus licheniformis [Teng 2007]

Enzyme: EC 3.2.1.73: licheninase.

References:
[Erfle 1988] Erfle, J.D.; Teather, R.M.; Wood, P.J.; Irvin, J.E. Purification and properties of a 1,3-1,4-beta-D-glucanase (lichenase, 1,3-1,4-beta-D-glucan 4-glucanohydrolase, EC 3.2.1.73) from Bacteroides succinogenes cloned in Escherichia coli (1988), Biochem. J., 255, 833-841.
[McCleary 1988] McCleary, B.V. Lichenase from Bacillus subtilis (1988), Methods Enzymol., 160, 572-575.
[Yamashita 1985] Yamashita, H.; Hayase, F.; Kato, H. beta-Glucanases in malt that form insoluble material (1985), Agric. Biol. Chem., 49, 1313-1320.
[Borriss 1981a] Borriss, R. Purification and characterization of an extracellular beta-glucanase from Bacillus IMET B 376 (1981), Z. Allg. Mikrobiol., 21, 7-17.
[Borriss 1981b] Borriss, R.; Zemek, J. beta-1,3-1,4-Glucanase in sporenbildenden Mikroorganismen. IV. Eigenschaften einiger Bacillus-beta-Glucan-Hydrolasen (1981), Zentralbl. Bakteriol. Parasitenkd. Infektionskr. Hyg. , Abt. II, 136, 63-69.
[Suzuki 1976] Suzuki, H.; Kaneko, T. Degradation of barley glucan and lichenan by a Bacillus pumilus enzyme (1976), Agric. Biol. Chem., 40, 577-586.
[Borriss 1989] Borriss, R.; Olsen, O.; Thomsen, K.K.; von Wettstein, D. Hybrid Bacillus endo-(1-3,1-4)-beta-glucanases: construction of recombinant genes and molecular properties of the gene products (1989), Carlsberg Res. Commun., 54, 41-54.
[Chen 1997] Chen, H.; Li, X.L.; Ljungdahl, L.G. Sequencing of a 1,3-1,4-beta-D-glucanase (lichenase) from the anaerobic fungus Orpinomyces strain PC-2: properties of the enzyme expressed in Escherichia coli and evidence that the gene has a bacterial origin (1997), J. Bacteriol., 179, 6028-6034.
[Akiyama 1998] Akiyama, T.; Kaku, H.; Shibuya, N. Purification, characterization and NH2-terminal sequencing of an endo-(1->3,1->4)-beta-glucanase from rice (Oryza sativa L.) bran (1998), Plant Sci., 134, 3-10.
[Hahn 1995a] Hahn, M.; Olsen, O.; Politz, O.; Borriss, R.; Heinemann, U. Crystal structure and site-directed mutagenesis of Bacillus macerans endo-1,3-1,4-beta-glucanase (1995), J. Biol. Chem., 270, 3081-3088.
[Louw 1993] Louw, M.E.; Reid, S.J. Characterization, cloning and sequencing of a thermostable endo-(1,3-1,4)beta-glucanase-encoding gene from an alkalophilic Bacillus brevis (1993), Appl. Microbiol. Biotechnol., 38, 507-513.
[Olsen 1991] Olsen, O.; Borrisss, R.; Simon, O.; Thomsen, K.K. Hybrid Bacillus (1-3,1-4)-beta-glucanases: engineering thermostable enzymes by construction of hybrid genes (1991), Mol. Gen. Genet., 225, 177-185.
[Schimming 1991] Schimming, S.; Schwarz, W.H.; Staudenbauer, W.L. Properties of a thermoactive beta-1,3-1,4-glucanase (lichenase) from Clostridium thermocellum expressed in Escherichia coli (1991), Biochem. Biophys. Res. Commun., 177, 447-452.
[Cheng 2002] Cheng, H.L.; Tsai, L.C.; Lin, S.S.; Yuan, H.S.; Yang, N.S.; Lee, S.H.; Shyur, L.F. Mutagenesis of Trp(54) and Trp(203) residues on Fibrobacter succinogenes 1,3-1,4-beta-D-glucanase significantly affects catalytic activities of the enzyme (2002), Biochemistry, 41, 8759-8766.
[Walti 2002] Walti, M.; Roulin, S.; Feller, U. Effects of pH, light and temperature on (1-3,1-4)-beta-glucanase stability in wheat leaves (2002), Plant Physiol. Biochem., 40, 363-371.
[Wen 2005] Wen, T.N.; Chen, J.L.; Lee, S.H.; Yang, N.S.; Shyur, L.F. A truncated Fibrobacter succinogenes 1,3-1,4-beta-D-glucanase with improved enzymatic activity and thermotolerance (2005), Biochemistry, 44, 9197-9205.
[Teng 2006] Teng, D.; Wang, J.H.; Fan, Y.; Yang, Y.L.; Tian, Z.G.; Luo, J.; Yang, G.P.; Zhang, F. Cloning of beta-1,3-1,4-glucanase gene from Bacillus licheniformis EGW039 (CGMCC 0635) and its expression in Escherichia coli BL21 (DE3) (2006), Appl. Microbiol. Biotechnol., 72, 705-712.
[Cho 2006] Cho, K.M.; Hong, S.Y.; Lee, S.M.; Kim, Y.H.; Kahng, G.G.; Kim, H.; Yun, H.D. A cel44C-man26A gene of endophytic Paenibacillus polymyxa GS01 has multi-glycosyl hydrolases in two catalytic domains (2006), Appl. Microbiol. Biotechnol., 73, 618-630.
[Teng 2007] Teng, D.; Fan, Y.; Yang, Y.L.; Tian, Z.G.; Luo, J.; Wang, J.H. Codon optimization of Bacillus licheniformis beta-1,3-1,4-glucanase gene and its expression in Pichia pastoris (2007), Appl. Microbiol. Biotechnol., 74, 1074-1083.
[Anish 2007] Anish, R.; Rao, M. Biochemical characterization of a novel beta-1-3, 1-4 glucan 4-glucanohydrolase from Thermomonospora sp. having a single active site for lichenan and xylan (2007), Biochimie, 89, 1489-1497.
[Celestino 2006] Celestino, K.R.; Cunha, R.B.; Felix, C.R. Characterization of a beta-glucanase produced by Rhizopus microsporus var. microsporus, and its potential for application in the brewing industry (2006), BMC Biochem., 7, 23.
[Fu 2008] Fu, L.L.; Xu, Z.R.; Shuai, J.B.; Hu, C.X.; Dai, W.; Li, W.F. High-level secretion of a chimeric thermostable lichenase from Bacillus subtilis by screening of site-mutated signal peptides with structural alterations (2008), Curr. Microbiol., 56, 287-292.
[Wang 2007] Wang, J.; Ruan, H.; Zhang, H.; Zhang, Q.; Zhang, H.; He, G.; Shen, S. Characterization of a thermostable and acidic-tolerable beta-glucanase from aerobic fungi Trichoderma koningii ZJU-T (2007), J. Food Sci., 72, C452-C456.
[Chen 2006] Chen, H.; Yan, X.; Liu, X.; Wang, M.; Huang, H.; Jia, X.; Wang, J. Purification and characterization of novel bifunctional xylanase, XynIII, isolated from Aspergillus niger A-25 (2006), J. Microbiol. Biotechnol., 16, 1132-1138.
[Yaish 2006] Yaish, M.W.; Doxey, A.C.; McConkey, B.J.; Moffatt, B.A.; Griffith, M. Cold-active winter rye glucanases with ice-binding capacity (2006), Plant Physiol., 141, 1459-1472.
[Apiraksakorn 2008] Apiraksakorn, J.; Nitisinprasert, S.; Levin, R.E. Grass degrading beta-1,3-1,4-D-glucanases from Bacillus subtilis GN156: purification and characterization of glucanase J1 and pJ2 possessing extremely acidic pI (2008), Appl. Biochem. Biotechnol., 149, 53-66.
[Yang 2008] Yang, S.; Qiaojuan, Y.; Jiang, Z.; Fan, G.; Wang, L. Biochemical characterization of a novel thermostable beta-1,3-1,4-glucanase (lichenase) from Paecilomyces thermophila (2008), J. Agric. Food Chem., 56, 5345-5351.
[Luo 2010] Luo, H.; Yang, J.; Yang, P.; Li, J.; Huang, H.; Shi, P.; Bai, Y.; Wang, Y.; Fan, Y.; Yao, B. Gene cloning and expression of a new acidic family 7 endo-beta-1,3-1,4-glucanase from the acidophilic fungus Bispora sp. MEY-1 (2010), Appl. Microbiol. Biotechnol., 85, 1015-1023.
[Hong 2009] Hong, M.R.; Kim, Y.S.; Joo, A.R.; Lee, J.K.; Kim, Y.S.; Oh, D.K. Purification and characterization of a thermostable beta-1,3-1,4-glucanase from Laetiporus sulphureus var. miniatus (2009), J. Microbiol. Biotechnol., 19, 818-822.
[Hua 2010] Hua, C.; Yan, Q.; Jiang, Z.; Li, Y.; Katrolia, P. High-level expression of a specific beta-1,3-1,4-glucanase from the thermophilic fungus Paecilomyces thermophila in Pichia pastoris (2010), Appl. Microbiol. Biotechnol., 88, 509-518.
[Huang 2012] Huang, J.W.; Cheng, Y.S.; Ko, T.P.; Lin, C.Y.; Lai, H.L.; Chen, C.C.; Ma, Y.; Zheng, Y.; Huang, C.H.; Zou, P.; Liu, J.R.; Guo, R.T. Rational design to improve thermostability and specific activity of the truncated Fibrobacter succinogenes 1,3-1,4-beta-D-glucanase (2012), Appl. Microbiol. Biotechnol., 94, 111-121.
[Jung 2010] Jung, Y.J.; Lee, Y.S.; Park, I.H.; Chandra, M.S.; Kim, K.K.; Choi, Y.L. Molecular cloning, purification and characterization of thermostable beta-1,3-1,4 glucanase from Bacillus subtilis A8-8 (2010), Indian J. Biochem. Biophys., 47, 203-210.
[Chen 2010] Chen, J.; Tsai, L.; Huang, H.; Shyur, L. Structural and catalytic roles of amino acid residues located at substrate-binding pocket in Fibrobacter succinogenes 1,3-1,4-beta-D-glucanase (2010), Proteins Struct. Funct. Bioinform., 78, 2820-2830.
[Chang 2011] Chang, L.; Ding, M.; Bao, L.; Chen, Y.; Zhou, J.; Lu, H. Characterization of a bifunctional xylanase/endoglucanase from yak rumen microorganisms (2011), Appl. Microbiol. Biotechnol., 90, 1933-1942.
[Zhang 2014] Zhang, L.; Zhao, P.; Chen, C.C.; Huang, C.H.; Ko, T.P.; Zheng, Y.; Guo, R.T. Preliminary X-ray diffraction analysis of a thermophilic beta-1,3-1,4-glucanase from Clostridium thermocellum (2014), Acta Crystallogr. Sect. F, 70, 946-948.
[Mao 2013] Mao, S.; Lu, Z.; Zhang, C.; Lu, F.; Bie, X. Purification, characterization, and heterologous expression of a thermostable beta-1,3-1,4-glucanase from Bacillus altitudinis YC-9 (2013), Appl. Biochem. Biotechnol., 169, 960-975.
[Luo 2014] Luo, Z.; Gao, Q.; Li, X.; Bao, J. Cloning of LicB from Clostridium thermocellum and its efficient secretive expression of thermostable beta-1,3-1,4-glucanase (2014), Appl. Biochem. Biotechnol., 173, 562-570.
[Wang 2014] Wang, J.; Niu, C.; Liu, X.; Chen, X.; Li, Q. Characterization of a new 1,3-1,4-beta-glucanase gene from Bacillus tequilensis CGX5-1 (2014), Appl. Biochem. Biotechnol., 173, 826-837.
[Hung 2012] Hung, Y.L.; Chen, H.J.; Liu, J.C.; Chen, Y.C. Catalytic efficiency diversification of duplicate beta-1,3-1,4-glucanases from Neocallimastix patriciarum J11 (2012), Appl. Environ. Microbiol., 78, 4294-4300.
[Tyurin 2015] Tyurin, A.; Sadovskaya, N.; Nikiforova, K.; Mustafaev, O.; Komakhin, R.; Fadeev, V.; Goldenkova-Pavlova, I. Clostridium thermocellum thermostable lichenase with circular permutations and modifications in the N-terminal region retains its activity and thermostability (2015), Biochim. Biophys. Acta, 1854, 10-19.
[Masilamani 2013] Masilamani, R.; Sharma, O.P.; Muthuvel, S.K.; Natarajan, S. Cloning, expression of beta-1,3-1,4 glucanase from Bacillus subtilis SU40 and the effect of calcium ion on the stability of recombinant enzyme: in vitro and in silico analysis (2013), Bioinformation, 9, 958-962.
[Kim 2013] Kim, Y.R.; Kim, E.Y.; Lee, J.M.; Kim, J.K.; Kong, I.S. Characterisation of a novel Bacillus sp. SJ-10 beta-1,3-1,4-glucanase isolated from jeotgal, a traditional Korean fermented fish (2013), Bioprocess Biosyst. Eng., 36, 721-727.
[Niu 2014] Niu, C.; Zhu, L.; Wang, J.; Li, Q. Simultaneous enhanced catalytic activity and thermostability of a 1,3-1,4-beta-glucanase from Bacillus amyloliqueformis by chemical modification of lysine residues (2014), Biotechnol. Lett., 36, 2453-2460.
[Cheng 2014b] Cheng, R.; Xu, L.; Wang, S.; Wang, Y.; Zhang, J. Recombinant expression and characterization of an acid-, alkali- and salt-tolerant beta-1,3-1,4-glucanase from Paenibacillus sp. S09 (2014), Biotechnol. Lett., 36, 797-803.
[Na 2015] Na, H.B.; Jung, W.K.; Jeong, Y.S.; Kim, H.J.; Kim, S.K.; Kim, J.; Yun, H.D.; Lee, J.K.; Kim, H. Characterization of a GH family 8 beta-1,3-1,4-glucanase with distinctive broad substrate specificity from Paenibacillus sp. X4 (2015), Biotechnol. Lett., 37, 643-655.
[Elgharbi 2013] Elgharbi, F.; Hmida-Sayari, A.; Sahnoun, M.; Kammoun, R.; Jlaeil, L.; Hassairi, H.; Bejar, S. Purification and biochemical characterization of a novel thermostable lichenase from Aspergillus niger US368 (2013), Carbohydr. Polym., 98, 967-975.
[Tang 2012] Tang, Y.; Yang, S.; Yan, Q.; Zhou, P.; Cui, J.; Jiang, Z. Purification and characterization of a novel beta-1,3-1,4-glucanase (lichenase) from thermophilic Rhizomucor miehei with high specific activity and its gene sequence (2012), J. Agric. Food Chem., 60, 2354-2361.
[Labourel 2014] Labourel, A.; Jam, M.; Jeudy, A.; Hehemann, J.H.; Czjzek, M.; Michel, G. The beta-glucanase ZgLamA from Zobellia galactanivorans evolved a bent active site adapted for efficient degradation of algal laminarin (2014), J. Biol. Chem., 289, 2027-2042.
[Jia 2012] Jia, H.; Li, Y.; Liu, Y.; Yan, Q.; Yang, S.; Jiang, Z. Engineering a thermostable beta-1,3-1,4-glucanase from Paecilomyces thermophila to improve catalytic efficiency at acidic pH (2012), J. Biotechnol., 159, 50-55.
[Yang 2014] Yang, S.; Xiong, H.; Yan, Q.; Yang, H.; Jiang, Z. Purification and characterization of a novel alkaline beta-1,3-1,4-glucanase (lichenase) from thermophilic fungus Malbranchea cinnamomea (2014), J. Ind. Microbiol. Biotechnol., 41, 1487-1495.
[Kim 2014] Kim, S.Y.; Oh, D.B.; Kwon, O. Characterization of a lichenase isolated from soil metagenome (2014), J. Microbiol. Biotechnol., 24, 1699-1706.
[Chaari 2012] Chaari, F.; Bhiri, F.; Blibech, M.; Maktouf, S.; Ellouz-Chaabouni, S.; Ellouz-Ghorbel, R. Potential application of two thermostable lichenases from a newly isolated Bacillus licheniformis UEB CF: purification and characterization (2012), Process Biochem., 47, 509-516.
[Chaari 2014] Chaari, F.; Belghith-Fendri, L.; Blibech, M.; Driss, D.; Ellouzi, S.; Sameh, M.; Ellouz-Chaabouni, S. Biochemical characterization of a lichenase from Penicillium occitanis Pol6 and its potential application in the brewing industry (2014), Process Biochem., 49, 1040-1046.
[Liu 2012] Liu, W.; Lin, Y.; Jeng, W.; Chen, J.; Wang, A.; Shyur, L. Engineering of dual-functional hybrid glucanases (2012), Protein Eng. Des. Sel., 25, 771-780.
[Furtado 2013] Furtado, G.; Ribeiro, L.; Lourenzoni, M.; Ward, R. A designed bifunctional laccase/beta-1,3-1,4-glucanase enzyme shows synergistic sugar release from milled sugarcane bagasse (2013), Protein Eng. Des. Sel., 26, 15-23.
[Pei 2015] Pei, H.; Guo, X.; Yang, W.; Lv, J.; Chen, Y.; Cao, Y. Directed evolution of a beta-1,3-1,4-glucanase from Bacillus subtilis MA139 for improving thermal stability and other characteristics (2015), J. Basic Microbiol., 55, 869-878.
[Lafond 2016] Lafond, M.; Sulzenbacher, G.; Freyd, T.; Henrissat, B.; Berrin, J.G.; Garron, M.L. The quaternary structure of a glycoside hydrolase dictates specificity toward beta-glucans (2016), J. Biol. Chem., 291, 7183-7194.
[Fernandes 2016] Fernandes, V.; Costa, M.; Ribeiro, T.; Serrano, L.; Cardoso, V.; Santos, H.; Lordelo, M.; Ferreira, L.; Fontes, C. 1,3-1,4-beta-Glucanases and not 1,4-beta-glucanases improve the nutritive value of barley-based diets for broilers (2016), Anim. Feed Sci. Technol., 211, 153-163 .
[Baek 2017] Baek, S.C.; Ho, T.H.; Lee, H.W.; Jung, W.K.; Gang, H.S.; Kang, L.W.; Kim, H. Improvement of enzyme activity of beta-1,3-1,4-glucanase from Paenibacillus sp. X4 by error-prone PCR and structural insights of mutated residues (2017), Appl. Microbiol. Biotechnol., 101, 4073-4083 .
[Gao 2016] Gao, Z. Purification and characterization of a novel lichenase from Bacillus licheniformis GZ-2 (2016), Biotechnol. Appl. Biochem., 63, 249-256 .
[Niu 2017] Niu, C.; Zhu, L.; Hill, A.; Alex Speers, R.; Li, Q. Construction of a highly thermostable 1,3-1,4-beta-glucanase by combinational mutagenesis and its potential application in the brewing industry (2017), Biotechnol. Lett., 39, 113-122 .
[Zhang 2017] Zhang, B.; Liu, Y.; Yang, H.; Yan, Q.; Yang, S.; Jiang, Z.Q.; Li, S. Biochemical properties and application of a novel beta-1,3-1,4-glucanase from Paenibacillus barengoltzii (2017), Food Chem., 234, 68-75 .
[Elgharbi 2017] Elgharbi, F.; Ben Hlima, H.; Ameri, R.; Bejar, S.; Hmida-Sayari, A. A trimeric and thermostable lichenase from B. pumilus US570 strain Biochemical and molecular characterization (2017), Int. J. Biol. Macromol., 95, 273-280 .
[Niu 2016a] Niu, Q.; Zhang, G.; Zhang, L.; Ma, Y.; Shi, Q.; Fu, W. Purification and characterization of a thermophilic 1,3-1,4-beta-glucanase from Bacillus methylotrophicus S2 isolated from booklice (2016), J. Biosci. Bioeng., 121, 503-508 .
[Mao 2016b] Mao, S.; Gao, P.; Lu, Z.; Lu, F.; Zhang, C.; Zhao, H.; Bie, X. Engineering of a thermostable beta-1,3-1,4-glucanase from Bacillus altitudinis YC-9 to improve its catalytic efficiency (2016), J. Sci. Food Agric., 96, 109-115 .
[Niu 2016b] Niu, C.; Zhu, L.; Xu, X.; Li, Q. Rational design of disulfide bonds increases thermostability of a mesophilic 1,3-1,4-beta-glucanase from Bacillus terquilensis (2016), PLoS ONE, 11, e0154036 .
[Khan 2007] Khan, M.; Akbar, M.; Kitaoka, M.; Hayashi, K. A unique thermostable lichenase from Thermotoga maritima MSB8 with divergent substrate specificity (2007), Indian J. Biotechnol., 6, 315-320 .
[Goldenkova-Pavlova 2018] Goldenkova-Pavlova, I.V.; Tyurin, A.A.; Mustafaev, O.N. The features that distinguish lichenases from other polysaccharide-hydrolyzing enzymes and the relevance of lichenases for biotechnological applications (2018), Appl. Microbiol. Biotechnol., 102, 3951-3965 .
[Yan 2018] Yan, Q.; Yang, H.; Jiang, Z.; Liu, E.; Yang, S. A novel thermostable beta-1,3-1,4-glucanase from Thermoascus aurantiacus and its application in oligosaccharide production from oat bran (2018), Carbohydr. Res., 469, 31-37 .
[Ali 2019] Ali, B.; Yi, Z.; Fang, Y.; Chen, L.; He, K.; Liu, D.; Luo, H.; Zhao, D.; Zheng, J.; He, H.; Jin, Y.; Zhao, H. Characterization of a fungal thermostable endoglucanase from Chinese Nong-flavor daqu by metatranscriptomic method (2019), Int. J. Biol. Macromol., 121, 183-190 .
[Chaari 2019] Chaari, F.; Chaabouni, S.E. Fungal beta-1,3-1,4-glucanases production, proprieties and biotechnological applications (2019), J. Sci. Food. Agric., 99, 2657-2664 .
[Bernardi 2018] Bernardi, A.V.; de Gouvea, P.F.; Gerolamo, L.E.; Yonamine, D.K.; de Lourdes de Lima Balico, L.; Uyemura, S.A.; Dinamarco, T.M. Functional characterization of GH7 endo-1,4-beta-glucanase from Aspergillus fumigatus and its potential industrial application (2018), Protein Expr. Purif., 150, 1-11 .
[Schroeder 2018] Schroeder, C.; Burkhardt, C.; Busch, P.; Schirrmacher, G.; Claren, J.; Antranikian, G. Characterization of a theme C glycoside hydrolase family 9 endo-beta-glucanase from a biogas reactor metagenome (2018), Protein J., 37, 454-460 .
[Yuan 2020] Yuan, Y.; Zhang, X.; Zhang, H.; Wang, W.; Zhao, X.; Gao, J.; Zhou, Y. Degradative GH5 beta-1,3-1,4-glucanase PpBglu5A for glucan in Paenibacillus polymyxa KF-1 (2020), Process Biochem., 98, 183-192.